Reaction: N-(hexadecanoyl)-sphing-4-enine (MNXM1092732) + Phosphatidyl choline(plasmodium,C18:1,C18:1) (MNXM1093830) = Diacylglycerol(plasmodium,C18:1,C18:1) (MNXM1092775) + N-(hexadecanoyl)-sphing-4-enine-1-phosphocholine (MNXM1094128)
Not balanced or not checked.
Compounds:
- N-(hexadecanoyl)-sphing-4-enine (MNXM1092732; biggM:crm_pf_18_1_16_0)
- Phosphatidyl choline(plasmodium,C18:1,C18:1) (MNXM1093830; biggM:pchol_pf_18_1_18_1)
- Diacylglycerol(plasmodium,C18:1,C18:1) (MNXM1092775; biggM:dag_pf_18_1_18_1)
- N-(hexadecanoyl)-sphing-4-enine-1-phosphocholine (MNXM1094128; biggM:sphymyln_pf_18_1_16_0)

The same reaction in each source database:
- BiGG: N-(hexadecanoyl)-sphing-4-enine-1-phosphocholine + Diacylglycerol(plasmodium,C18:1,C18:1) = N-(hexadecanoyl)-sphing-4-enine + Phosphatidyl choline(plasmodium,C18:1,C18:1)

Names: SMSg 18 1 16 0 pchol 18 1 18 1

Source identifiers: BiGG SMSg_18_1_16_0_pchol_18_1_18_1
MetaNetX MNXR162709
